IL-17 signaling pathway
SARS-CoV-2 Proteins Exploit Host’s Genetic and Epigenetic Mediators for the Annexation of Key Host Signaling Pathways. Md. Abdullah-Al-Kamran Khan, et al. Front Mol Biosci. 2020;7:598583. PMC7872968, F6

(A) IL-17 signaling pathway. (B) Small GTPases in phagosome formation and maturation. Color codes are as in .

Possible Homo sapiens genes, matched automatically to the figure's text: RALB, ARF6, TRAF6, IL17RC, IL17RA
